A microbial biotransformation rule
Aerobic Likelihood: Neutral
EAWAG-BBD Reaction(s):
- 2-Mercaptobenzothiazole (Sc1nc2ccccc2s1) => Benzothiazole-2-sulfonate ([O-]S(=O)(=O)c1nc2ccccc2s1); catalysed by no enzyme named; rule bt0193: di-[C,O]-substituted Sulfoxide to di-[C,O]-substituted Sulfone; reference: De Wever, H. (1995). PhD Thesis, Faculty of Agricultural and Applied Biological Sciences, Katholieke Universiteit Leuven.
- 3-Mercaptopropionate ([O-]C(=O)CCS) + O2 => 3-Sulfinopropionate ([O-]C(=O)CCS([O-])=O); catalysed by 3-mercaptopropionate dioxygenase (EC 1.13.11.-); reference: Wubbeler JH, Bruland N, Kretschmer K, Steinbuchel A. Appl Environ Microbiol (2008) 74(13): 4028-35.
Comments:
Based on Bruland et al., 2009. Rule is blocked from acting on ene-thiols and thio acids.
Enzymes whose known reactions match this rule in silico (enviLink): 3-mercaptopropionate dioxygenase (EC 1.13.11.-); cysteamine dioxygenase (EC 1.13.11.19); cysteine dioxygenase (EC 1.13.11.20).

Rule bt0407: Thiol -> Sulfinate.